iAF1260b: genome-scale metabolic model of Escherichia coli str. K-12 substr. MG1655
A model in the BiGG Models knowledgebase.

The model has 2388 reactions, 1668 metabolites and 1260 genes. Metabolites by compartment: cytosol 951, periplasm 418, extracellular space 299.
The model file names no subsystems; reactions are grouped by the subsystem or pathway that their identifiers have in BiGG, VMH, KEGG or MetaCyc, so a group may be only a fragment of its pathway.

Subsystems (reactions, genes):
- Transport, Inner Membrane: 312, 232
- Extracellular exchange: 299, 0
- Transport, Outer Membrane Porin: 248, 7
- Glycerophospholipid metabolism: 227, 22
- Alternate Carbon Metabolism: 182, 161
- Cofactor and Prosthetic Group Biosynthesis: 162, 139
- Cell Envelope Biosynthesis: 134, 53
- Nucleotide Salvage Pathway: 130, 66
- Inorganic Ion Transport and Metabolism: 105, 74
- Lipopolysaccharide Biosynthesis / Recycling: 68, 47
- Oxidative Phosphorylation: 52, 94
- Arginine and proline metabolism: 44, 39
- Membrane Lipid Metabolism: 42, 15
- Transport, Outer Membrane: 38, 20
- Murein Recycling: 38, 28
- Purine and Pyrimidine Biosynthesis: 25, 22
- Tyrosine, Tryptophan, and Phenylalanine Metabolism: 22, 24
- tRNA charging: 22, 24
- Glycolysis / Gluconeogenesis: 22, 32
- Threonine and Lysine Metabolism: 18, 19
- Valine, leucine, and isoleucine metabolism: 16, 17
- Nitrogen metabolism: 15, 19
- Murein Biosynthesis: 15, 9
- Methionine Metabolism: 14, 14
- Glycine and Serine Metabolism: 14, 15
- Citric Acid Cycle: 13, 22
- Cysteine Metabolism: 13, 24
- Histidine metabolism: 10, 9
- Pentose phosphate pathway: 10, 13
- Pyruvate metabolism: 9, 36
- Alanine and Aspartate Metabolism: 9, 10
- Methylglyoxal Metabolism: 8, 8
- Anaplerotic Reactions: 8, 10
- Reactions with no subsystem: 6, 13
- Folate Metabolism: 6, 8
- Glutamate metabolism: 6, 11
- Intracellular demand: 5, 0
- Glyoxylate Metabolism: 4, 4
- Biomass and maintenance functions: 3, 2
- ROS Detoxification: 2, 4
- Alternate Carbon: 2, 1
- Transport: 2, 2
- Glycine, serine and threonine metabolism: 1, 1
- Alternate Carbon and Nitrogen source, Amines and Polyamines Metabolism: 1, 1
- Sulfite metabolism: 1, 1
- Butanoate metabolism: 1, 2
- Selenoamino acid metabolism: 1, 1
- superoxide radicals degradation: 1, 1
- Nucleotides and nucleic acids: 1, 0
- Cofactor and Prosthetic Group Metabolism: 1, 3

Biomass reaction E. coli biomass objective function (iAF1260) - core - with 59.81 GAM estimate: 0.000223 10-Formyltetrahydrofolate [cytosol] + 0.000223 2-Octaprenyl-6-hydroxyphenol [cytosol] + 0.5137 L-Alanine [cytosol] + 0.000223 S-Adenosyl-L-methionine [cytosol] + 0.2958 L-Arginine [cytosol] + 0.2411 L-Asparagine [cytosol] + 0.2411 L-Aspartate [cytosol] + 59.984 ATP [cytosol] + 0.004737 Calcium [cytosol] + 0.004737 Chloride [cytosol] + 0.000576 Coenzyme A [cytosol] + 0.003158 Co2+ [cytosol] + 0.1335 CTP [cytosol] + 0.003158 Copper [cytosol] + 0.09158 L-Cysteine [cytosol] + 0.02617 DATP [cytosol] + 0.02702 DCTP [cytosol] + 0.02702 DGTP [cytosol] + 0.02617 DTTP [cytosol] + 0.000223 Flavin adenine dinucleotide oxidized [cytosol] + 0.007106 Fe2+ [cytosol] + 0.007106 Iron (Fe3+) [cytosol] + 0.2632 L-Glutamine [cytosol] + 0.2632 L-Glutamate [cytosol] + 0.6126 Glycine [cytosol] + 0.2151 GTP [cytosol] + 54.462 H2O [cytosol] + 0.09474 L-Histidine [cytosol] + 0.2905 L-Isoleucine [cytosol] + 0.1776 Potassium [cytosol] + 0.01945 KDO(2)-lipid IV(A) [extracellular space] + 0.4505 L-Leucine [cytosol] + 0.3432 L-Lysine [cytosol] + 0.1537 L-Methionine [cytosol] + 0.007895 Magnesium [cytosol] + 0.000223 5,10-Methylenetetrahydrofolate [cytosol] + 0.003158 Manganese [cytosol] + 0.003158 Molybdate [cytosol] + 0.01389 Two disacharide linked murein units, pentapeptide crosslinked tetrapeptide (A2pm->D-ala) (middle of chain) [periplasm] + 0.001831 Nicotinamide adenine dinucleotide [cytosol] + 0.000447 Nicotinamide adenine dinucleotide phosphate [cytosol] + 0.011843 Ammonium [cytosol] + 0.02233 Phosphatidylethanolamine (dihexadecanoyl, n-C16:0) [cytosol] + 0.04148 Phosphatidylethanolamine (dihexadecanoyl, n-C16:0) [periplasm] + 0.02632 Phosphatidylethanolamine (dihexadec-9enoyl, n-C16:1) [cytosol] + 0.04889 Phosphatidylethanolamine (dihexadec-9enoyl, n-C16:1) [periplasm] + 0.1759 L-Phenylalanine [cytosol] + 0.000223 Protoheme [cytosol] + 0.2211 L-Proline [cytosol] + 0.000223 Pyridoxal 5'-phosphate [cytosol] + 0.000223 Riboflavin [cytosol] + 0.2158 L-Serine [cytosol] + 0.000223 Siroheme [cytosol] + 0.003948 Sulfate [cytosol] + 0.000223 5,6,7,8-Tetrahydrofolate [cytosol] + 0.000223 Thiamine diphosphate [cytosol] + 0.2537 L-Threonine [cytosol] + 0.05684 L-Tryptophan [cytosol] + 0.1379 L-Tyrosine [cytosol] + 5.5e-05 Undecaprenyl diphosphate [cytosol] + 0.1441 UTP [cytosol] + 0.4232 L-Valine [cytosol] + 0.003158 Zinc [cytosol] => 59.81 ADP [cytosol] + 59.81 H+ [cytosol] + 59.806 Phosphate [cytosol] + 0.7739 Diphosphate [cytosol]